A drug

## Properties
  Formula: C18H23O3S. Na
  Exact mass: 342.1266
  Mol weight: 342.43

## Efficacy
  Antitussive

This drug is Dibunate sodium (JAN).
KEGG drug D01700
Also called: Sodium dibunate (INN)

## Classification
  Anatomical Therapeutic Chemical (ATC) classification > R RESPIRATORY SYSTEM > R05 COUGH AND COLD PREPARATIONS > R05D COUGH SUPPRESSANTS, EXCL. COMBINATIONS WITH EXPECTORANTS > R05DB Other cough suppressants > R05DB16 Dibunate
  Risk category of Japanese OTC drugs > Second-class OTC drugs > Inorganic and organic chemicals > Dibunate

## Comment
  ATC code: R05DB16
  Chemical structure group: DG01089

## Cross-references
  CAS: 14992-59-7
  PubChem: 7848763
  ChEBI: 31479
  LigandBox: D01700
  NIKKAJI: J81.811I
